Organism: Homo sapiens
Source: HPA subcellular, main location

Members (4):
1. C15orf61, MAK16, POP7, SLC1A3

Category: Nucleoli;Vesicles